1,25-dihydroxy-23-thiavitamin D3
Homo sapiens, Comparative Toxicogenomics Database, MeSH C074474

Effects on cell and tissue processes:
- 1,25-dihydroxy-23-thiavitamin D3 results in increased response to oxidative stress, in HL-60 Cells (PMID 7900166)
